Pathway figure: CXCL12/CXCR4 signaling pathway in PDAC TME
Paper: Signaling pathway mechanisms in pancreatic ductal adenocarcinoma tumor microenvironment and emerging targeting strategies for improved prognosis. Tosin Akinsipe, et al. Oncol Rev. 2026 May 29;20(NA). PMC13260488, F3
Possible Homo sapiens genes, matched automatically to the figure's text: CXCL12, CXCR4, RALA

Caption: CXCL12/CXCR4 signaling pathway in PDAC TME. CXCL12/CXCR4 axis in PDAC tumor progression and tumor–stroma interactions. CAFs, pancreatic stellate cells (PSCs), endothelial cells, and other stromal components secrete the chemokine CXCL12 which binds to its cognate G protein–coupled receptor CXCR4 expressed on PDAC cells. Ligand binding induces receptor conformational change and activation of heterotrimeric G proteins, leading to downstream signaling through PI3K/AKT, MAPK/ERK, JAK/STAT
